Pathway: dUMP biosynthesis
Organism: Escherichia fergusonii (strain ATCC 35469 / DSM 13698 / CCUG 18766 / IAM 14443 / JCM 21226 / LMG 7866 / NBRC 102419 / NCTC 12128 / CDC 0568-73)

Class: Pyrimidine metabolism

Sub-pathway: dUMP from dCTP (dUTP route)
Step 1 of 2: dCTP deaminase, gene dcd (EFER_2151), UniProt B7LV29, EC 3.5.4.13
  dCTP + H2O + H(+) = dUTP + NH4(+) [RHEA:22680]
  Evidence for the pathway: by sequence model
Step 2 of 2: Deoxyuridine 5'-triphosphate nucleotidohydrolase, gene dut (EFER_3931), UniProt B7LVK1, EC 3.6.1.23
  dUTP + H2O = dUMP + diphosphate + H(+) [RHEA:10248]
  Cofactors: Mg(2+)
  Function: This enzyme is involved in nucleotide metabolism: it produces dUMP, the immediate precursor of thymidine nucleotides and it decreases the intracellular concentration of dUTP so that uracil cannot be incorporated into DNA.
  Evidence for the pathway: by sequence model
